MNXR198865: 7,8-dihydroneopterin 3'-triphosphate acetaldehyde-lyase (6-carboxy-5,6,7,8-tetrahydropterin and triphosphate-forming)

Reaction: 7,8-Dihydroneopterin 3'-triphosphate (MNXM1369356) + H2O (WATER) = 3 H(+) (MNXM1) + 6-carboxy-5,6,7,8-tetrahydropterin (MNXM3194) + triphosphate (MNXM332) + acetaldehyde (MNXM75)
Mass and charge balanced.
Compounds:
- 7,8-Dihydroneopterin 3'-triphosphate (MNXM1369356; seedM:cpd02978), C9H13N5O13P3, charge -3, SMILES NC1=NC(=O)C2=C(NCC(C(=O)[C@H](O)COP(=O)([O-])OP(=O)([O-])OP(=O)([O-])O)N2)N1
- H2O (WATER; mnx:WATER), H2O, charge 0, SMILES [H]O[H]
- H(+) (MNXM1; mnx:PROTON), H, charge 1, SMILES [H+]
- 6-carboxy-5,6,7,8-tetrahydropterin (MNXM3194; chebi:61032), C7H8N5O3, charge -1, SMILES NC1=NC2=C(NC(C(=O)[O-])CN2)C(=O)N1
- triphosphate (MNXM332; chebi:18036), O10P3, charge -5, SMILES O=P([O-])([O-])OP(=O)([O-])OP(=O)([O-])[O-]
- acetaldehyde (MNXM75; chebi:15343), C2H4O, charge 0, SMILES CC=O
EC numbers: 4.1.2.50 (6-carboxytetrahydropterin synthase)

The same reaction in each source database:
- ModelSEED rxn16806 (7,8-dihydroneopterin 3'-triphosphate acetaldehyde-lyase (6-carboxy-5,6,7,8-tetrahydropterin and triphosphate-forming); 6-carboxytetrahydropterin synthase; R09959): H2O + 7,8-Dihydroneopterin 3'-triphosphate = H+ + Acetaldehyde + Triphosphate + 6-Carboxy-5,6,7,8-tetrahydropterin
